tRNA modification GTPase MnmE (gene MNME, UniProt Q89Z26, HMDBP13555)

Organism: Bacteroides thetaiotaomicron VPI-5482
EC: 3.6.-.-
Specific function: Exhibits a very high intrinsic GTPase hydrolysis rate. Involved in the addition of a carboxymethylaminomethyl (cmnm) group at the wobble position (U34) of certain tRNAs, forming tRNA-cmnm(5)s(2)U34.
Domains: MMR_HSR1 (PF01926), TrmE_N (PF10396), MnmE_helical (PF12631)

Associated metabolites:
Formyltetrahydrofolate

Gene Ontology:
Biological process: tRNA wobble uridine modification; tRNA methylation
Cellular component: cytosol; cytoplasm
Molecular function: metal ion binding; GTPase activity; GTP binding

References:
PMID 12663928